Organism: Mus musculus

Ligands in cell-cell communication lists:
Nucb2 (Nucleobindin-2): listed by Cain 2020, LIANA mouse consensus, NicheNet v1, OmniPath ligrecextra; PMID 32196115, 16407280

Receptor: Erap1
Protein name: Endoplasmic reticulum aminopeptidase 1